Organism: Homo sapiens

Regulation collected from pathway and interaction resources:
1. 119 acts on [this complex] [Guide2Pharma; PMID 11082110, 12663046]

Target: GABBR1+GABBR2+KCTD12+KCTD16+KCTD8
Identifier: complex of O75899_Q68DU8_Q6ZWB6_Q96CX2_Q9UBS5